MNXR117826: very-long-chain 3-oxoacyl-CoA reductase

Reaction: NAD(P) + (3R)-hydroxy-(8Z,11Z,14Z)-eicosatrienoyl-CoA = NAD(P)H + 3-oxo-(8Z,11Z,14Z)-eicosatrienoyl-CoA
Not balanced or not checked.
EC numbers: 1.1.1.330 (very-long-chain 3-oxoacyl-CoA reductase)

The same reaction in each source database:
- MetaCyc RXN-12968: 3-oxodihomo gamma-linolenoyl-CoA + NAD(P)H + H+ <= (3R)-hydroxydihomo gamma-linolenoyl-CoA + NAD(P)+
- ModelSEED rxn41736: H+ + NADH-P-OR-NOP + 3-oxo-dihomo gamma-linolenoyl-CoA = NAD-P-OR-NOP + 3-hydroxy-dihomo gamma-linolenoyl-CoA
